KRT32: pathway-derived functional interactions
Reactome functional interaction network. Organism: Homo sapiens.

KRT32 is functionally linked, without direction, to [same complex, shared input] KRT1, KRT2, KRT3, KRT4, KRT5, KRT6A, KRT6B, KRT6C, KRT7, KRT71, KRT72, KRT73, KRT74, KRT75, KRT76, KRT77, KRT78, KRT79, KRT8, KRT80, KRT81, KRT82, KRT83, KRT84, KRT85, KRT86.